BCL11B
Type: protein
Organism: Homo sapiens
Identifier: Q9C0K0
Protein name: B-cell lymphoma/leukemia 11B

Curated causal relations that act on it:
NOTCH1 (Neurogenic locus notch homolog protein 1) increases the expression of BCL11B by transcriptional regulation (indirect).
  Evidence (PMID 22577461; Homo sapiens, T-lymphocyte): E2a positively regulates notch1 expression, which induces the expression of hebalt, bcl11b, and il7r.

SATB2 (DNA-binding protein SATB2) down-regulates the quantity of BCL11B by transcriptional regulation.
  Evidence (PMID 31666685; Homo sapiens): Satb2 represses the transcription of Nr4a2. The misexpression of Nr4a2 together with Ctip2 induces expression of SubC-specific genes in wild-type Rsp, and simultaneous knockdown of these two genes in Rsp Satb2-mutant cells prevents their fate transition to SubC identity. Thus, Satb2 serves as a determinant gene in the Rsp regionalization by repressing Nr4a2 and Ctip2 during cortical development